# 3-hydroxyglutaryl-[acp]-methyl-ester:NADP+ oxidoreductase
KEGG reaction R10116

## Equation
3-Ketoglutaryl-[acp] methyl ester + NADPH + H+ <=> 3-Hydroxyglutaryl-[acp] methyl ester + NADP+

## Compounds
NADPH (C00005, C21H30N7O17P3)
NADP+ (C00006, C21H29N7O17P3)
H+ (C00080, H)
3-Ketoglutaryl-[acp] methyl ester (C20372, C6H7O4SR)
3-Hydroxyglutaryl-[acp] methyl ester (C20373, C6H9O4SR)

## Substrate-product pairs
NADPH / NADP+ (RC00001)
3-Ketoglutaryl-[acp] methyl ester / 3-Hydroxyglutaryl-[acp] methyl ester (RC00029)

## Pathways
Biotin metabolism (map00780)
Metabolic pathways (map01100)
Biosynthesis of cofactors (map01240)

## Modules
Pimeloyl-ACP biosynthesis, BioC-BioH pathway, malonyl-ACP => pimeloyl-ACP (M00572)

## Enzymes
3-oxoacyl-[acyl-carrier-protein] reductase (EC 1.1.1.100)

## Orthologs
3-oxoacyl-[acyl-carrier protein] reductase (fabG, OAR1, K00059): budding yeast OAR1; Arabidopsis AT1G24360, AT3G03980, AT3G04000, AT4G13180, AT5G18210; E. coli fabG
